Relations between molecules in a Homo sapiens pathway from NetPath.
These relations were computed from reaction records, so a cited paper may support only one of the underlying steps.

- Each of GRK2, GRK4, GRK6 controls phosphorylation of FSHR [PMID 10379886].
- PRKACA controls phosphorylation of GJA1 [PMID 16474210, 18578522, 20815410, 21406692, 21659604, 21983960 and 12 more]; H3-4 [PMID 11498542, 16020485]; RARA [PMID 7476969, 16769902, 19078967, 20215566, 23382200, 23637584 and 1 more].
- Found in complexes with one another: CGA, FSHB, FSHR [PMID 11222739, 14681455, 15662415].
- Found in complexes with one another: ARRB1, ARRB2.
- AKT2 interacts with FSHR [PMID 15070827].
- APPL1 interacts with FSHR [PMID 15070827, 15196694].
- ARR3 interacts with FSHR [PMID 12850288].
- Each of ARRB1, ARRB2 interacts with FSHR [PMID 16899567].
- CGA interacts with FSHB [PMID 10563789, 11222739, 15662415, 22802634]; FSHR [PMID 12374801, 15662415, 17045735, 22802634].
- FSHB interacts with FSHR [PMID 10395410, 15662415, 17045735, 18199880, 22802634].
- FSHR interacts with YWHAQ [PMID 15196694, 20600589].
- PLCD1 interacts with TGM2 [PMID 9512491, 10518533, 16709602].
- PRKAR1A interacts with RARA [PMID 20215566, 23402259].

Genes (19): AKT2, APPL1, ARR3, ARRB1, ARRB2, CGA, FSHB, FSHR, GJA1, GRK2, GRK4, GRK6, H3-4, PLCD1, PRKACA, PRKAR1A, RARA, TGM2, YWHAQ

Pathway: FSH